CD40 (CD40 molecule, TNF receptor superfamily member 5)
Signalling relations curated in SPIKE. Organism: Homo sapiens.

Upstream: CD40LG activates (+) CD40 by physical interaction [Perkins 2007, PMID 17183360]
Upstream: SPI1 regulates (effect not stated) CD40 by transcription regulation [Nguyen 2000, PMID 10823830]
Downstream: CD40 activates (+) TRAF2 by physical interaction [Munroe 2004, PMID 15485859]
Interacts with: MS4A1 (IP) [PMID 16189514]; CALR (Y2H) [PMID 17145710, 17353931]; SLC39A7 (Y2H) [PMID 17145710, 17353931]; AMY1C (IP) [PMID 17353931]; UGT1A1 (IP) [PMID 17353931]; UGGT1 (Y2H) [PMID 17145710, 17353931]; MYCBP (Y2H) [PMID 17145710]; PCMT1 (Y2H) [PMID 17145710]; TRAF6 (IP) [PMID 12140561, 15485859, 16189514]; TRAF5 (IP) [PMID 16189514]; TRAF3 (Y2H) [PMID 7527023, 15485859, 17145710]; TRAF2 (IP) [PMID 15485859, 16713569, 17353931]; TRAF1 (IP) [PMID 16713569]; XRCC6 (IP) [PMID 16189514]; TXN (Y2H) [PMID 17145710, 17353931]; SGK1 (Y2H) [PMID 17145710, 17353931]; RIPK2 (IP) [PMID 16189514]; FBL (Y2H) [PMID 17145710, 17353931]; USP15 (Y2H) [PMID 17145710, 17353931]; DDX3X (IP) [PMID 17353931]; TDP2 (IP) [PMID 16189514]; SLC30A7 (Y2H) [PMID 17145710, 17353931]; KATNA1 (Y2H) [PMID 17145710]; OBI1 (IP) [PMID 17353931]; RFC5 (Y2H) [PMID 17145710, 17353931]
Interacts with: DCHS1 (IP) [PMID 17353931]; ERP44 (Y2H) [PMID 17145710, 17353931]; OGT (Y2H) [PMID 17145710]; PSMD1 (Y2H) [PMID 17145710]; TRAF3IP2 (IP) [PMID 16189514]; POLR2H (Y2H) [PMID 17145710, 17353931]